Adventitious Root Initiation: A Proposed Model for a Regulatory Pathway.ARF6, ARF8, and ARF17 and their regulatory microRNAs interact in a complex network () and act upstream of GH3.3, GH3.5, and GH3.6
Auxin Controls Arabidopsis Adventitious Root Initiation by Regulating Jasmonic Acid Homeostasis. Laurent Gutierrez, et al. Plant Cell. 2012 Jun;24(6):2515-2527. PMC3406919, F6

Adventitious Root Initiation: A Proposed Model for a Regulatory Pathway.ARF6, ARF8, and ARF17 and their regulatory microRNAs interact in a complex network () and act upstream of GH3.3, GH3.5, and GH3.6. ARF6 and ARF8 are positive regulators of the three GH3s, whereas ARF17 is a negative regulator. GH3.3, GH3.5, and GH3.6 control each other’s expression through a pathway yet to be identified. The three GH3 genes control homeostasis. The -Ile level in the hypocotyl is determined by the level. The level of -Ile negatively regulates adventitious rooting through the activation of the COI1 signaling pathway. In conclusion, auxin controls adventitious root initiation through the activation of ARF6 and ARF8 proteins, leading to a downregulation of the inhibiting COI1 signaling pathway.

Text mining of the figure suggests these Homo sapiens genes: ARF6
